MIR192 (microRNA 192)
Signalling relations curated in SPIKE. Organism: Homo sapiens.

Upstream: TP53 activates (+) MIR192 by transcription regulation [Pichiorri 2010, PMID 20951946] [Suzuki 2011, PMID 20876186]
Downstream: MIR192 inhibits (-) DHFR. Western blot [Song 2008, PMID 19088023]
Downstream: MIR192 inhibits (-) CDKN1A by mrna stability [Braun 2008, PMID 19074875] [Wan 2011, PMID 21741842]